Pathway figure: Demystifying the Neuroprotective Role of Neuropeptides in Parkinson’s Disease: A Newfangled and Eloquent Therapeutic Perspective
Paper: Demystifying the Neuroprotective Role of Neuropeptides in Parkinson’s Disease: A Newfangled and Eloquent Therapeutic Perspective. Tapan Behl, et al. Int J Mol Sci. 2022 May;23(9):4565. PMC9099669, F5
Automatic matches of the figure's words to Homo sapiens gene names (unchecked): CAT, TNF, BAX

Caption: Highlighting the neuroprotective role of ghrelin in Parkinson’s disease. Ghrelin, along with its analogs, namely HM01 and Dpr3ghr, markedly render nerve cell protective actions against MPTP, MPP+, and rotenone-provoked neuronal destruction, via suppressing oxidative stress, programmed cell death, and de-escalating inflammation. Ghrelin, following its interaction with ghrelinR/GHS-R1a, suppresses K+ channels, which, as a consequence, contributes to DA nerve cell excitation. In addition, ghrelin, by means of the canonical Wnt signaling pathway, increases the number or amount of NSCs of the midbrain and in vitro and ex vivo DArgic nerve cell differentiation. Moreover, ghrelin treatment regulates MtMP, suppresses mitochondrial complex-I operation, de-escalates ROS formation and caspase-3 stimulation, and eventually restrains nerve cells from MPP+ or rotenone-instigated detrimental repercussions. Additionally, ghrelin escalates the levels of antioxidant biocatalysts, namely CAT and Cu-Zn SOD, de-escalates the MDA levels, and suppresses the NF-κB translocation, and thereby suppresses the oxidative stress via ceasing the lipid peroxidation and generation of ROS, and finally contributes to nerve cell protective action. Moreover, ghrelin possesses its nerve cell protective action via activating AMPK and escalating the mitophagy, which subsequently culminates in the amplification in the chondriosomal bioenergetics. Furthermore, therapy with the assistance of ghrelin culminates in the suppression of microglia stimulation, which, as a result, de-escalates inflammation (via de-escalating the levels of TNF-α and IL-1β), and finally culminates into nerve cell protective action. Apart from this, the two, namely ghrelin and Dpr3ghr, suppress programmed cell death and possess substantial nerve cell protective action by elevating Bcl-2 expression, and declining Bax expression and the Bax/Bcl-2 ratio. Subtraction symbol indicates inhibitory/suppressing action, while addition symbol indicates stimulatory action. GhrelinR, ghrelin receptor; GHS-R1a, growth hormone secretagogue receptor 1a; K+, potassium; DA, dopamine; NSCs, neural stem cells; DArgic, dopaminergic; MtMP, mitochondrial membrane potential; ROS, reactive oxygen species; MPP+, 1-methyl-4-phenylpyridinium ion; CAT, catalase; Cu-Zn SOD, copper-zincsuperoxide dismutase; NF-κB, Nuclear Factor kappa-light-chain-enhancer of activated B cells; MDA, malondialdehyde; AMPK, 5′ adenosine monophosphate-activated protein kinase; TNF-α,tumor necrosis factor-alpha; IL-1β, interleukin-1β;Bcl-2,B-cell lymphoma-2; Bax, Bcl-2-associated X protein; MPTP, 1-methyl-4-phenyl-1,2,3,6-tetrahydropyridine; ↑, increasing; ↓, decreasing.
